Enzyme: galacturonan 1,4-alpha-galacturonidase
EC 3.2.1.67
Class: Hydrolases > Glycosylases > Glycosidases, i.e. enzymes that hydrolyse O- and S-glycosyl compounds
Systematic name: poly[(1->4)-alpha-D-galacturonide] non-reducing-end galacturonohydrolase
Also called: exo-polygalacturonase; poly(galacturonate) hydrolase (ambiguous); exo-D-galacturonase; exo-D-galacturonanase; exopoly-D-galacturonase; poly(1,4-alpha-D-galacturonide) galacturonohydrolase (ambiguous); pgaA (gene name); pgaB (gene name); pgaC (gene name); pgaD (gene name); pgaE (gene name); pgaI (gene name); pgaII (gene name); poly[(1->4)-alpha-D-galacturonide] galacturonohydrolase; galacturan 1,4-alpha-galacturonidase (incorrect)

## Reaction
  [(1->4)-alpha-D-galacturonide]n + H2O = [(1->4)-alpha-D-galacturonide]n-1 + D-galacturonate

## Reactions in KEGG
  Pectate + H2O <=> D-Galacturonate + Pectate (R01982)
  Pectic acid(n+1) + H2O <=> D-Galacturonate + Pectic acid(n) (R06201)
  Digalacturonate + H2O <=> 2 D-Galacturonate (R07413)
  Pectate + H2O <=> Pectate + D-Galacturonate (R04320)

## Substrates
  [(1->4)-alpha-D-galacturonide]n; H2O

## Products
  [(1->4)-alpha-D-galacturonide]n-1; D-galacturonate

## Pathways
  Pentose and glucuronate interconversions (map00040)
  Metabolic pathways (map01100)

## Comment
  The enzyme hydrolyses the first glycosidic bond from the non-reducing end of the substrate. It is specific for saturated oligomers of D-homogalacturonan, and is unable to degrade unsaturated substrates or methyl-esterified substrates.

## Orthologs
  galacturan 1,4-alpha-galacturonidase (lplD, K22933)
  galacturan 1,4-alpha-galacturonidase (K01213): Arabidopsis PGA4, AT3G07820, AT3G07830, AT3G07850, AT3G14040, AT4G18180, AT5G48140

## History
  EC 3.2.1.67 created 1972, modified 2019

## References
  Hasegawa S and Nagel CW. Isolation of an oligogalacturonate hydrolase from a Bacillus specie. Arch Biochem Biophys 124:513-20 (1968) PMID:5661621
  Kluskens LD et al. Characterization and mode of action of an exopolygalacturonase from the hyperthermophilic bacterium Thermotoga maritima. FEBS J 272:5464-73 (2005) PMID:16262687
  Martens-Uzunova ES et al. A new group of exo-acting family 28 glycoside hydrolases of Aspergillus niger that are involved in pectin degradation. Biochem J 400:43-52 (2006) PMID:16822232
  Pijning T et al. The crystal structure of a hyperthermoactive exopolygalacturonase from Thermotoga maritima reveals a unique tetramer. FEBS Lett 583:3665-70 (2009) PMID:19854184
